Immunosenescence: A Critical Factor Associated With Organ Injury After Sepsis
Immunosenescence: A Critical Factor Associated With Organ Injury After Sepsis. Xuan Lu, et al. Front Immunol. 2022;13:917293. PMC9339684, F3

The signaling pathways of T cell senescence following sepsis-associated organ injury. The disruption of glucose metabolism activates the PI3K-AkT-mTOR signaling pathways in senescent T cells. The increase of cyclic adenosine monophosphate (cAMP) activates cAMP-PKA-CREB pathway, ERK1/2 and p38 pathways. These pathways may induce DNA damage and cell cycle arrest. The release of damage-associated molecular patterns (DAMPs) activates cGAS-STING pathway and NFκB pathway which may be related to SASP secretion and mitochondrial dysfunction.

Possible Homo sapiens genes, matched automatically to the figure's text: MTOR, CGAS, GATA4, STAT3, STAT1
